# TUBGCP6 (tubulin gamma complex component 6)

Organism: Homo sapiens
Source: PhosphoSitePlus regulatory sites

Modified sites with a known effect (1):
- S1397 phosphorylation: EDTAAQSsPGRGEEA | process: cytoskeletal reorganization | note: role in the attachment of microtubule-organizing centers (MTOC) to IFs in epithelial cells | PMID 17182859

Protein type: Cytoskeletal; Motility/polarity/chemotaxis
UniProt: Q96RT7
